Hypothesized models for nitrogen metabolism
The retina and retinal pigment epithelium differ in nitrogen metabolism and are metabolically connected. Rong Xu, et al. J Biol Chem. 2020 Feb 21;295(8):2324-2335. PMC7039560, F9

Hypothesized models for nitrogen metabolism. A, ammonia metabolism in blood, liver, brain, retina, and RPE. In the liver, 15NH4Cl is mostly assimilated in urea through urea cycle, glutamine through GS, and glutamate through GDH to synthesize nonessential amino acids. Urea and nonessential amino acids in the liver may be exported into blood to enter other tissues or excreted into urine. The assimilation of ammonium into glutamine is the dominant pathway in the brain, retina, and RPE. However, brain and retina could also utilize ammonium to synthesize asparagine. B, the role of nitrogen metabolism through transamination in the metabolic communication between RPE and retina. In the outer retina, glucose is mostly metabolized into lactate, which could export to RPE to fuel mitochondrial metabolism and preserve glucose (); pyruvate can convert into alanine coupled with glutamate oxidation, but alanine could not be utilized in the retinal mitochondria except the inhibition of MPC. In the retina, aspartate transaminase is the major pathway in the catabolism and anabolism of aspartate, glutamate, and other glutamate-derived amino acids. By readily utilizing multiple transaminases, RPE could synthesize glutamate and its derived amino acids and may export them to be used in the outer retina (). Red arrows represent the amino acid communication between retina and RPE. Dashed lines represent hypothesized pathways. Oxop, oxoproline; Pyr, pyruvate; Lac, lactate.
